Caption: Pathway analysis of the differentially-expressed proteins. (A) Pathway analysis of significantly altered metabolites in A549 cells compared with baseline. (B and C) Compound reaction networks of the metabolites and genes were visualized using Metscape: genes (circles), metabolic enzymes (squares) are presented as nodes, and relationships are presented as edges. Input genes are shown in blue, input metabolites are shown in red. The metabolite-gene association network was primarily related to malate-aspartate metabolism.
Paper: High circ-SEC31A expression predicts unfavorable prognoses in non-small cell lung cancer by regulating the miR-520a-5p/GOT-2 axis. Mingming Jin, et al. Aging (Albany NY). 2020 Jun 15;12(11):10381-10397. PMC7346017, F5
Pathway figure: The differentially-expressed proteins
